MNXR157754: Glycogen debranching enzyme

Reaction: D-glucose (MNXM1364061) + 1,4-alpha-D-glucan (MNXM733515) = Glycogen (MNXM738130) + H2O (WATER)
Not balanced or not checked.
Compounds:
- D-glucose (MNXM1364061; chebi:4167), C6H12O6, charge 0, SMILES OC[C@H]1OC(O)[C@H](O)[C@@H](O)[C@@H]1O
- 1,4-alpha-D-glucan (MNXM733515; biggM:14glucan), C36H62O31, charge 0, SMILES OCC1OC(OC2C(CO)OC(OC3C(CO)OC(OC4C(CO)OC(OC5C(CO)OC(OC6C(CO)OC(O)C(O)C6O)C(O)C5O)C(O)C4O)C(O)C3O)C(O)C2O)C(O)C(O)C1O
- Glycogen (MNXM738130; biggM:glycogen), C24H42O21, charge 0, SMILES OCC1OC(OC2C(CO)OC(OC3C(CO)OC(OC4C(CO)OC(O)C(O)C4O)C(O)C3O)C(O)C2O)C(O)C(O)C1O
- H2O (WATER; mnx:WATER), H2O, charge 0, SMILES [H]O[H]

The same reaction in each source database:
- BiGG GLCDBRAN3 (Glycogen debranching enzyme): 1,4-alpha-D-glucan + D-Glucose = Glycogen C6H10O5 + H2O H2O
